icn (ZFIN:ZDB-GENE-030131-8599)
GO-CAM causal activity model. Organism: Danio rerio.

Annotated activities:
- icn has calcium ion binding [sequence similarity: PMID 14648852]